Caption: The arsenic metabolic pathway. Arsenate is reduced to arsenite in a reaction thought to be dependent on glutathione (GSH) or other endogenous reductants. Arsenite then undergoes an oxidative methylation, with S-adenosylmethionine (SAM) as the methyl donor, forming monomethylarsonic acid (MMAV) and S-adenosylhomocysteine (SAH). MMAV is reduced to MMAIII before a subsequent oxidative methylation step yielding dimethylarsinic acid (DMAV) and SAH. Little is known about the in vivo reduction of DMAV to DMAIII. Enzymes capable of catalyzing the illustrated reactions include arsenic-3-methyltransferase (AS3MT, formerly known as Cyt19) (), arsenite methyltransferase and methylarsonite methyltransferase (), and MMAV reductase (also known as GST omega) (). GSSG, glutathione disulfide; GST, glutathione-S-transferase; TR, thioredoxin; Trx, thioredoxin reductase.
Paper: Folate and arsenic metabolism: a double-blind, placebo-controlled folic acid–supplementation trial in Bangladesh. Mary V Gamble, et al. Am J Clin Nutr. 2006 Nov;84(5):1093-1101. PMC2046214, FIGURE 1
Pathway figure: The arsenic metabolic pathway
